An enzyme

## Reaction
ATP + 15,173-seco-F430-173-acid = ADP + phosphate + coenzyme F430

## Reactions in KEGG
15,17(3)-Seco-F430-17(3)-acid + ATP <=> Coenzyme F430 + ADP + Orthophosphate (R11629)

## Substrates
ATP; 15,17(3)-seco-F430-17(3)-acid

## Products
ADP; phosphate; coenzyme F430

## Pathways
Porphyrin metabolism (map00860)
Metabolic pathways (map01100)
Biosynthesis of secondary metabolites (map01110)
Microbial metabolism in diverse environments (map01120)

This enzyme is coenzyme F430 synthetase.
EC 6.4.1.9
Class: Ligases > Forming carbon-carbon bonds > Ligases that form carbon-carbon bonds (only sub-subclass identified to date)
Systematic name: 15,173-seco-F430-173-acid cyclo-ligase (ADP-forming)
Also called: cfbE (gene name)

## Comment
The enzyme, studied from the methanogenic archaeon Methanosarcina acetivorans, catalyses the last step in the biosynthesis of the nickel-containing tetrapyrrole cofactor coenzyme F430, which is required by EC 2.8.4.1, coenzyme-B sulfoethylthiotransferase.

## Orthologs
coenzyme F430 synthetase (cfbE, K21612)

## History
EC 6.4.1.9 created 2017

## References
Zheng K et al. The biosynthetic pathway of coenzyme F430 in methanogenic and methanotrophic archaea. Science 354:339-342 (2016) PMID:27846569
